Mycotoxin biosynthesis in Talaromyces amestolkiae

Class: Mycotoxin biosynthesis

Member: UDP-glycosyltransferase, gene BHQ10_002206, UniProt A0A364KRL8, EC 2.4.1.-
  stromemycin aglycone + UDP-alpha-D-glucose => stromemycin + UDP + H(+) [RHEA:81995] PMID:38545685
  Location: Membrane; Single-pass membrane protein
  Function: UDP-glycosyltransferase; part of the gene cluster that mediates the biosynthesis of stromemycin, a depside C-glucoside with two unsaturated C9 side chains belonging to aromatic polyketide glycosides (PubMed:38545685). Acts as the tailoring enzyme responsible for 3-C-glucosylation of bininalkenylresorcylic acid to yield stromemycin (PubMed:38545685).
  Evidence for the pathway: experimental (PMID:38545685)
